Class: enzyme

Ligands:
- Approved drug: emicizumab (antibody, binding; pKd 5.8; human; PMID 28451690)
- denecimig (antibody, activation; pKd 5.6; human; PMID 34077951)
- denecimig (antibody, activation; pKd 5.3; human; PMID 34077951)
- compound 57 [PMID: 20121197] (inhibitor, inhibition; pIC50 8.7; human; PMID 20121197)

Target: coagulation factor IX
Family: S1: Chymotrypsin
Genes: human F9; mouse F9; rat F9